WDR93 (Homo sapiens): relations recorded in Comparative Toxicogenomics Database

WDR93 is affected by S-(1,2-dichlorovinyl)-L-cysteine [PMID 35811015]; aflatoxin B1 [PMID 27153756]; benzo[a]pyrene [PMID 22228805, 27901495, 32234424, 35870112].